Reaction: Reduced acceptor + O2 + Cyclooctat-9-ene-5,7-diol = Cyclooctatin + Acceptor + H2O
Not balanced or not checked.
Compounds:
- Reduced acceptor (MNXM1102419; keggC:C00030)
- O2 (MNXM735438; chebi:15379), O2, charge 0, SMILES O=O
- Cyclooctat-9-ene-5,7-diol (MNXM814707; keggC:C21978), C20H34O2, charge 0, SMILES CC(C)[C@@H]1CC[C@@]2(C)C[C@@H]3[C@H]([C@@H](O)C[C@@H]3C)[C@](C)(O)C/C=C/12
- Cyclooctatin (MNXM814708; keggC:C21979), C20H34O3, charge 0, SMILES CC(C)[C@@H]1CC[C@@]2(C)C[C@H]3[C@@H](CO)C[C@H](O)[C@@H]3[C@](C)(O)C/C=C/12
- Acceptor (MNXM8975; keggC:C00028)
- H2O (WATER; mnx:WATER), H2O, charge 0, SMILES [H]O[H]

The same reaction in each source database:
- KEGG: Cyclooctat-9-ene-5,7-diol + Reduced acceptor + Oxygen <=> Cyclooctatin + Acceptor + H2O

Names: cyclooctat-9-ene-5,7-diol,hydrogen-donor:oxygen oxidoreductase (18-hydroxylating); cyclooctatin synthase
EC numbers: 1.14.99.62 (cyclooctatin synthase)
Source identifiers: KEGG R12178
MetaNetX MNXR163693
